Target: CRTC1
Organism: Homo sapiens
Identifier: Q6UUV9
Protein name: CREB-regulated transcription coactivator 1

Regulation collected from pathway and interaction resources:
1. SIK1 (Serine/threonine-protein kinase SIK1) inhibits (majority of sources) or activates CRTC1 [SIGNOR, Wang, dbPTM, iPTMnet; PMID 16817901, 17525332, 18669648]
2. SIK2 (Serine/threonine-protein kinase SIK2) acts on CRTC1 [dbPTM; PMID 16817901, 17525332, 18669648]
3. STK11 (Serine/threonine-protein kinase STK11) acts on CRTC1 [PhosphoSite; PMID 20010869, 31693893]
4. MAP3K1 (Mitogen-activated protein kinase kinase kinase 1) activates CRTC1 [SIGNOR, Wang; PMID 18784253]
5. PRKAA1 (5'-AMP-activated protein kinase catalytic subunit alpha-1) inhibits CRTC1 [SIGNOR; PMID 21331044]
6. PRKAA1+PRKAA2+PRKAB1+PRKAB2+PRKAG1+PRKAG2+PRKAG3 complex inhibits CRTC1 [SIGNOR; PMID 21331044]
7. SIRT1 (NAD-dependent protein deacetylase sirtuin-1) activates CRTC1 [SIGNOR; PMID 22179316]
8. AR (Androgen receptor) regulates transcription of CRTC1 [HTRIdb; PMID 20610535]
9. CREB1 (Cyclic AMP-responsive element-binding protein 1) induces transcription of CRTC1 [TRRUST, DoRothEA confidence D; PMID 17334997]
10. Phosphorylation at Ser151 by SIK1 [dbPTM; PMID 16817901, 17525332, 18669648]; SIK2 [dbPTM; PMID 16817901, 17525332, 18669648]; STK11 [PhosphoSite]
11. Phosphorylation at Ser167 by SIK1 [SIGNOR; PMID 16817901]
12. Binding partners, no direction known: CREB1 [HuRI, IntAct, SPIKE; PMID 20936779, 32296183]; YWHAE [HINT, IntAct; PMID 35271311, 36931259]; YWHAG [HINT, HPRD; PMID 33961781, 35271311, 36931259, 15324660]

Intercellular roles and location: intracellular
NetPath pathways: Brain-derived neurotrophic factor (BDNF)